3alpha-hydroxy-ent-cassa-12,15-diene (cpd35875) in ModelSEED biochemistry

formula C20H32O, charge 0, mass 288.472; SMILES C=CC1=CC[C@@H]2[C@H](CCC3C(C)(C)[C@H](O)CC[C@]32C)[C@@H]1C; InChIKey BHRUCLDHUXEJQR-BOXOZTEYSA-N

Synonyms: ent-cassa-12,15-dien-3beta-ol

MetaCyc CPD-16689

Formed in:
- O2 + ent-Cassa-12,15-diene + Reduced flavin <=> H2O + H+ + Flavin + 3alpha-hydroxy-ent-cassa-12,15-diene (rxn43595)
Consumed in:
- 2 O2 + 2 Reduced flavin + 3alpha-hydroxy-ent-cassa-12,15-diene <=> 3 H2O + 2 H+ + 2 Flavin + (3alpha,14alpha)-3-hydroxy-14-methyl-13-vinylpodocarp-12-en-11-one (rxn45910)